MNXR116319: RXN-10097.c

Reaction: 2 H(+) (MNXM1) + 2,5-dichloro-3-methyl-muconate (MNXM8043) = O2 (MNXM735438) + 3,6-dichloro-4-methylcatechol (MNXM9968)
Mass and charge balanced.
Compounds:
- H(+) (MNXM1; mnx:PROTON), H, charge 1, SMILES [H+]
- 2,5-dichloro-3-methyl-muconate (MNXM8043; metacycM:CPD-10853), C7H4Cl2O4, charge -2, SMILES CC(/C=C(/Cl)C(=O)[O-])=C(\Cl)C(=O)[O-]
- O2 (MNXM735438; chebi:15379), O2, charge 0, SMILES O=O
- 3,6-dichloro-4-methylcatechol (MNXM9968; metacycM:CPD-10855), C7H6Cl2O2, charge 0, SMILES CC1=C(Cl)C(O)=C(O)C(Cl)=C1

The same reaction in each source database:
- MetaCyc RXN-10097: 3,6-dichloro-4-methylcatechol + dioxygen => 2,5-dichloro-3-methyl-muconate + 2 H+
- ModelSEED rxn20854 (RXN-10097.c): O2 + 3,6-dichloro-4-methylcatechol = 2 H+ + 2,5-dichloro-3-methyl-muconate
